# The TetraCyanoResorcin[4]Arene Ion Channel (TCRA-IC) Family (TC 1.D.222)

Transporter Classification Database family. Class 1: Channels/Pores; subclass 1.D: Non-Ribosomally Synthesized Channels.

The TetraCyanoResorcin[4]Arene Ion Channel (TCRA-IC) Family Chen et al. 2004 have reported tetracyanoresorcin[4]arene ion channels (44 and 45) that have cup-like structures with free –OH groups at the pore entrance and hydrophobic alkyl chains as tails (see the figure below). The ion channel is a tail-to-tail dimer of the molecule. Titration of 44b with NaOH as monitored by UV-Vis spectroscopy showed characteristic jumps in absorption intensity corresponding to the formation of the monoanionic to tetranionic forms of the macrocycle. Single-ion channel currents at ±100 mV were found to be 0.8 and 0.95 pA at pH = 6 and 7.2, respectively. The channel current increased significantly at pH = 8.5 over the range of 0.7–1.8 pA. The increasing pH deprotonation of the phenolic-OH resulted in an increase in electron density at the benzene rings that might be suitable for pi–cation interactions (see figure b below) (Kumar and Madhavan 2023).